Possible Homo sapiens genes, matched automatically to the figure's text: KLHL22, DEPDC5, PPARA

Caption: Chronic ethanol consumption leads to KLHL22-mediated degradation of DEPDC5, then activates mTORC1 signaling. Aberrant activation of mTORC1 reduces the expression of PPARα and its target genes, thereby resulting in alcohol-induced liver steatosis.
Paper: Depdc5 deficiency exacerbates alcohol-induced hepatic steatosis via suppression of PPARα pathway. Lin Xu, et al. Cell Death Dis. 2021 Jul;12(7):710. PMC8282792, F8
Pathway figure: Proposed model for the dysregulation DEPDC5-mTORC1 axis in the pathogenesis of alcohol-induced hepatic steatosis
